# Succinate receptor 1 (SUCNR1, UniProt Q9BXA5)

Organism: Homo sapiens

## Function
Receptor for succinate.

## Regulation
Succinic acid activates (+) Succinate receptor 1
Succinate receptor 1 activates (+) 1-phosphatidylinositol 4,5-bisphosphate phosphodiesterase beta-1
Succinate receptor 1 activates (+) Phospholipase C, beta 1